A compound

## Properties
  Formula: C19H23ClN2
  Exact mass: 314.1550
  Mol weight: 314.85

The compound described above: Clomipramine
KEGG compound C06918

## Comment
  Same as: D07727

## Cross-references
  CAS: 303-49-1
  PubChem: 9135
  ChEBI: 47780
  PDB-CCD: CXX[PDBj]
  J-GLOBAL: J8.630D
